Organism: Bordetella pertussis (strain Tohama I / ATCC BAA-589 / NCTC 13251)

Sub-pathway: menaquinol from 1,4-dihydroxy-2-naphthoate
Step 2 of 2: Ubiquinone/menaquinone biosynthesis C-methyltransferase UbiE, gene ubiE (BP0161), UniProt Q7W0H1, EC 2.1.1.163, 2.1.1.201
  a 2-demethylmenaquinol + S-adenosyl-L-methionine = a menaquinol + S-adenosyl-L-homocysteine + H(+) [RHEA:42640]
  a 2-methoxy-6-(all-trans-polyprenyl)benzene-1,4-diol + S-adenosyl-L-methionine = a 5-methoxy-2-methyl-3-(all-trans-polyprenyl)benzene-1,4-diol + S-adenosyl-L-homocysteine + H(+) [RHEA:28286]
  Evidence for the pathway: by sequence model

Pathway: menaquinone biosynthesis (quinol/quinone metabolism) in Bordetella pertussis (strain Tohama I / ATCC BAA-589 / NCTC 13251).
